EC 1.2.1.59: glyceraldehyde-3-phosphate dehydrogenase (NAD(P)+) (phosphorylating) (BRENDA) (part 1 of 2)
Synonyms: cgap, Dehydrogenase, glyceraldehyde phosphate (nicotinamide adenine dinucleotide (phosphate)), GapB, GAPC, GAPDH, GAPDH2, GBS GAPDH, glyceraldehyde 3-phosphate dehydrogenase, glyceraldehyde-3-phosphate dehydrogenase, Glyceraldehyde-3-phosphate dehydrogenase (NAD(P)), NAD(NADP)-dependent glyceraldehyde-3-phosphate dehydrogenase, NAD(P)-dependent G3P dehydrogenase, NAD(P)-dependent glyceraldehyde-3-phosphate dehydrogenase, NADP-dependent glyceraldehyde 3-phosphate dehydrogenase, NADP-dependent glyceraldehyde-3-phosphate dehydrogenase, STK_13560, Triosephosphate dehydrogenase (NAD(P))
BRENDA pathways: glycolysis; photosynthesis
KEGG pathways: Biosynthesis of secondary metabolites; Carbon fixation in photosynthetic organisms; Glycolysis / Gluconeogenesis; Microbial metabolism in diverse environments
MetaCyc pathways: Bifidobacterium shunt; Calvin-Benson-Bassham cycle; Entner-Doudoroff pathway I; arsenate detoxification V; formaldehyde assimilation III (dihydroxyacetone cycle); gluconeogenesis I; gluconeogenesis III; glycerol degradation to butanol; glycolysis I (from glucose 6-phosphate); glycolysis II (from fructose 6-phosphate); glycolysis III (from glucose); glycolysis IV; heterolactic fermentation; sucrose biosynthesis I (from photosynthesis); superpathway of glucose and xylose degradation

Zwickl, P.; Fabry, S.; Bogedain, C.; Haas, A.; Hensel, R. Glyceraldehyde-3-phosphate dehydrogenase from the hyperthermophilic archaebacterium Pyrococcus woesei: characterization of the enzyme, cloning and sequencing of the gene, and expression in Escherichia coli (1990), J. Bacteriol., 172, 4329-4338.
Organisms: Pyrococcus woesei
Substrates and products: D-glyceraldehyde 3-phosphate + phosphate + NAD+ <=> 3-phospho-D-glyceroyl phosphate + NADH + H+; D-glyceraldehyde-3-phosphate + phosphate + NAD(P)+ -> 1,3-diphosphoglycerate + NAD(P)H; D-glyceraldehyde-3-phosphate + phosphate + NADP+ -> 1,3-diphosphoglycerate + NADPH
Metals and ions: phosphate (dependent on); phosphate (Km: 0.04 mM)
Inhibitors (-): insensitive to pentalenolactone
KM: 0.01 mM for NADP+; 1 mM for NAD+
Thermal stability: 100 °C (half-life: 44 min)
Stability: several salts stabilize against thermal inactivation, K+-citrate is most effective
Cloning: expression at high levels in Escherichia coli, the primary structure exhibits a strikingly high proportion of aromatic amino acids

Valverde, F.; Losada, M.; Serrano, A. Functional complementation of an Escherichia coli gap mutant supports an amphibolic role for NAD(P)-dependent glyceraldehyde-3-phosphate dehydrogenase of Synechocystis sp. strain PCC 6803 (1997), J. Bacteriol., 179, 4513-4522.
Organisms: Anabaena sp., Calothrix sp., Fischerella sp., Fischerella sp. UTEX 1829, Methanobacterium bryantii, Methanobacterium formicicum, Methanothermus fervidus, Pseudanabaena sp., Pseudanabaena sp. PCC6903, Nostoc sp., Stanieria sp., Synechococcus sp., Synechocystis sp.
Protein: strain PCC 7120, strain ATCC 29413 [Anabaena sp.]; strain PCC 7601 [Calothrix sp.]; strain PCC 7107 [Nostoc sp.]; strain PCC 7437 [Stanieria sp.]; strain PCC 7942 [Synechococcus sp.]; strain PCC 6803 [Synechocystis sp.]
Natural substrates and products: possible amphibolic role: anabolic in photosynthetic carbon assimilation and catabolic in carbohydrate degradative pathways [Synechocystis sp.]
Substrates and products: 3-phospho-D-glyceroyl phosphate + NADH + H+ <=> D-glyceraldehyde 3-phosphate + phosphate + NAD+ [Synechocystis sp.]; D-glyceraldehyde-3-phosphate + phosphate + NAD(P)+ -> 1,3-diphosphoglycerate + NAD(P)H [Synechococcus sp., Anabaena sp., Methanobacterium bryantii, Methanobacterium formicicum, Stanieria sp., Pseudanabaena sp., Nostoc sp., Calothrix sp., Fischerella sp., Fischerella sp. UTEX 1829, Pseudanabaena sp. PCC6903]; D-glyceraldehyde-3-phosphate + phosphate + NAD(P)+ -> 1,3-diphosphoglycerate + NAD(P)H (r) [Methanothermus fervidus, Synechocystis sp.]; D-glyceraldehyde-3-phosphate + phosphate + NADP+ -> 1,3-diphosphoglycerate + NADPH [Synechococcus sp., Anabaena sp., Methanobacterium bryantii, Methanobacterium formicicum, Stanieria sp., Pseudanabaena sp., Nostoc sp., Calothrix sp., Fischerella sp., Fischerella sp. UTEX 1829, Pseudanabaena sp. PCC6903]; D-glyceraldehyde-3-phosphate + phosphate + NADP+ -> 1,3-diphosphoglycerate + NADPH (r) [Methanothermus fervidus, Synechocystis sp.]; high hydrolase activity with a variety of organic p-nitrophenyl esters [Synechocystis sp.]
KM: 0.01 mM for NADPH [Synechocystis sp.]; 0.01 mM for NADH [Synechocystis sp.]; 0.03 mM for NAD(P)+ [Synechocystis sp.]; 0.27 mM for D-glyceraldehyde 3-phosphate (with NAD+ or NADP+ as cosubstrate) [Synechocystis sp.]
Subunits: tetramer [Methanothermus fervidus]; tetramer (4 * 38000, SDS-PAGE) [Synechocystis sp.]
Molecular weight: 38000 Da (4 * 38000, SDS-PAGE) [Synechocystis sp.]; 160000 Da (FPLC gel filtration) [Synechocystis sp.]
pH optimum: 8.2 [Synechocystis sp.]
pH range: 7-10 (considerable activity in the range of pH 7 to pH 10) [Synechocystis sp.]
Temperature optimum: 35 °C [Synechocystis sp.]
Cloning: cloned by functional complementation of an Escherichia coli gap mutant [Synechocystis sp.]

Fabry, S.; Hensel, R. Purification and characterization of D-glyceraldehyde-3-phosphate dehydrogenase from the thermophilic archaebacterium Methanothermus fervidus (1987), Eur. J. Biochem., 165, 147-155.
Organisms: Methanothermus fervidus
Substrates and products: D-glyceraldehyde 3-phosphate + phosphate + NAD+ <=> 3-phospho-D-glyceroyl phosphate + NADH + H+; D-glyceraldehyde-3-phosphate + phosphate + NAD(P)+ -> 1,3-diphosphoglycerate + NAD(P)H (r); D-glyceraldehyde-3-phosphate + phosphate + NADP+ -> 1,3-diphosphoglycerate + NADPH (r)
Metals and ions: phosphate (dependent on)
Inhibitors (-): insensitive to pentalenolactone
KM: 0.002 mM for NADPH; 0.003 mM for NADP+; 0.066 mM for NADPH; 0.65 mM for NAD+
Specific activity: 49.59 µmol/min/mg
Subunits: tetramer (4 * 45000, SDS-PAGE)
Molecular weight: 45000 Da (4 * 45000, SDS-PAGE); 200000 Da (gel filtration)
pH optimum: 8.4
Thermal stability: 75 °C (pH 7.0, 30 min, stable)
Stability: NADP+ stabilizes against thermal inactivation, NAD+ has no effect; salts stabilize against thermal inactivation in the order: potassium phosphate > sodium phosphate > K2SO4 > sodium citrate > KCl > NaCl

Krusteva, N.G.; Tomova, N.G.; Georgieva, M.A. Allosteric regulation of NAD(NADP)-dependent glyceraldehyde-3-phosphate dehydrogenase from Chlorella by alpha-amino acids, dithiothreitol and ATP (1984), FEBS Lett., 171, 137-140.
Organisms: Auxenochlorella pyrenoidosa
Cofactors: ATP activates NADP+-dependent activity, inhibits NAD+-dependent activity
Activators (+): Asp activates; Cys activates; dithiothreitol activates; Gly activates; His activates; Ser activates
Inhibitors (-): ATP activates NADP+-dependent activity, inhibits NAD+-dependent activity

Papen, H.; Neuer, G.; Sauer, A.; Bothe, H. Properties of the glyceraldehyde-3-phosphate dehydrogenase in heterocysts and vegetative cells of cyanobacteria (1986), FEMS Microbiol. Lett., 36, 201-206.
Organisms: Anabaena cylindrica, Anabaena sp., Anabaena sp. 7119, Trichormus variabilis
Activators (+): 2-mercaptoethanol (enhances activity) [Anabaena sp.]; 2-mercaptopropanol (enhances activity) [Anabaena sp.]; dithiothreitol (enhances activity) [Trichormus variabilis, Anabaena sp., Anabaena cylindrica]; glutathione (enhances activity) [Trichormus variabilis, Anabaena sp., Anabaena cylindrica]; lipoic acid (enhances activity) [Anabaena sp.]
Source tissue: filament [Trichormus variabilis, Anabaena sp., Anabaena cylindrica]; heterocyst [Trichormus variabilis, Anabaena sp., Anabaena cylindrica]; vegetative [Trichormus variabilis, Anabaena sp., Anabaena cylindrica]

Serrano, A.; Loeffelhardt, W. Identification of two different glyceraldehyde-3-phosphate dehydrogenases (phosphorylating) in the photosynthetic protist Cyanophora paradoxa (1994), Arch. Microbiol., 162, 14-19.
Organisms: Cyanophora paradoxa
Localisation: cyanelle; cytoplasm
Subunits: tetramer (4 * 38000, SDS-PAGE)
Molecular weight: 38000 Da (4 * 38000, SDS-PAGE); 142000 Da (FPLC gel filtration)

Marri, L.; Sparla, F.; Pupillo, P.; Trost, P. Co-ordinated gene expression of photosynthetic glyceraldehyde-3-phosphate dehydrogenase, phosphoribulokinase, and CP12 in Arabidopsis thaliana (2005), J. Exp. Bot., 56, 73-80.
Organisms: Arabidopsis thaliana
Protein: Q71V79 (isoform GapA-1, EC 1.2.1.13)
Expression: expression of isoforms GapA-1, GapB and phosphoribulokinase and peptide Cp12-2 is co-ordinately regulated with the same organ specificity, all four genes being mostly expressed in leaf and flower stalk, less expressed in flower, and little or not expressed in roots and siliques. Expression in leaf is terminated during prolonged darkness or following sucrose treatment, and their transcripts decay with similar kinetics
Localisation: chloroplast (isoform GapA-1)
Source tissue: flower stalk (expression of isoforms GapA-1, GapB and phosphoribulokinase and peptide Cp12-2 is co-ordinately regulated with the same organ specificity, all four genes being mostly expressed in leaf and flower stalk, less expressed in flower, and little or not expressed in roots and siliques. Expression in leaf is terminated during prolonged darkness or following sucrose treatment, and their transcripts decay with similar kinetics); leaf (expression of isoforms GapA-1, GapB and phosphoribulokinase and peptide Cp12-2 is co-ordinately regulated with the same organ specificity, all four genes being mostly expressed in leaf and flower stalk, less expressed in flower, and little or not expressed in roots and siliques. Expression in leaf is terminated during prolonged darkness or following sucrose treatment, and their transcripts decay with similar kinetics); expression of isoforms GapA-1, GapB and phosphoribulokinase and peptide Cp12-2 is co-ordinately regulated with the same organ specificity, all four genes being mostly expressed in leaf and flower stalk, less expressed in flower, and little or not expressed in roots and siliques. Expression in leaf is terminated during prolonged darkness or following sucrose treatment, and their transcripts decay with similar kinetics

Tourigny, D.S.; Elliott, P.R.; Edgell, L.J.; Hudson, G.M.; Moody, P.C. Expression, purification, crystallization and preliminary X-ray analysis of wild-type and of an active-site mutant of glyceraldehyde-3-phosphate dehydrogenase from Campylobacter jejuni (2011), Acta Crystallogr. Sect. F, 67, 72-75.
Organisms: Campylobacter jejuni, Campylobacter jejuni NCTC 11168
Natural substrates and products: D-glyceraldehyde 3-phosphate + phosphate + NAD+ <=> 3-phospho-D-glyceroyl phosphate + NADH + H+ [Campylobacter jejuni, Campylobacter jejuni NCTC 11168]; D-glyceraldehyde 3-phosphate + phosphate + NADP+ <=> 3-phospho-D-glyceroyl phosphate + NADPH + H+ [Campylobacter jejuni, Campylobacter jejuni NCTC 11168]
Cofactors: NAD+ (the enzyme can utilize either NADP+ or NAD+ as coenzymes) [Campylobacter jejuni]; NADP+ (the enzyme can utilize either NADP+ or NAD+ as coenzymes) [Campylobacter jejuni]
Variants: C150S (the mutant is unable to turn over D-glyceraldehyde 3-phosphate in the presence of either NAD+ or NADP+) [Campylobacter jejuni]
Crystal structure: wild type and mutant enzyme C150S, sitting drop vapor diffusion method, using 25% (w/v) PEG 1K, 175 mM sodium/potassium tartrate and 100 mM sodium acetate pH 4.5 [Campylobacter jejuni]
Cloning: expressed in Escherichia coli Rosetta DE3 cells [Campylobacter jejuni]
Purification: Hi-Trap nickel Sepharose column chromatography [Campylobacter jejuni]
Names used: cgap [Campylobacter jejuni]; GAPDH [Campylobacter jejuni]

Ito, F.; Chishiki, H.; Fushinobu, S.; Wakagi, T. Comparative analysis of two glyceraldehyde-3-phosphate dehydrogenases from a thermoacidophilic archaeon, Sulfolobus tokodaii (2012), FEBS Lett., 586, 3097-3103.
Organisms: Sulfurisphaera tokodaii, Sulfurisphaera tokodaii 7
Protein: gap (Q971K2) [Sulfurisphaera tokodaii, Sulfurisphaera tokodaii 7]
Natural substrates and products: 3-phospho-D-glyceroyl phosphate + NADPH + H+ <=> D-glyceraldehyde 3-phosphate + phosphate + NADP+ (in the gluconeogenic direction the enzyme is specific for NADPH) [Sulfurisphaera tokodaii, Sulfurisphaera tokodaii 7]; D-glyceraldehyde 3-phosphate + phosphate + NAD+ <=> 3-phospho-D-glyceroyl phosphate + NADH + H+ (both NAD+ and NADP+ are utilized in the glycolytic direction) [Sulfurisphaera tokodaii, Sulfurisphaera tokodaii 7]; D-glyceraldehyde 3-phosphate + phosphate + NADP+ <=> 3-phospho-D-glyceroyl phosphate + NADPH + H+ (both NAD+ and NADP+ are utilized in the glycolytic direction) [Sulfurisphaera tokodaii, Sulfurisphaera tokodaii 7]
Substrates and products: D-glyceraldehyde 3-phosphate + phosphate + NAD+ <=> 3-phospho-D-glyceroyl phosphate + NADH + H+ (comparable activity with NADP+ and NAD+) [Sulfurisphaera tokodaii, Sulfurisphaera tokodaii 7]; D-glyceraldehyde 3-phosphate + phosphate + NADP+ <=> 3-phospho-D-glyceroyl phosphate + NADPH + H+ (comparable activity with NADP+ and NAD+) [Sulfurisphaera tokodaii, Sulfurisphaera tokodaii 7]
Cofactors: NAD+ (comparable activity with NADP+ and NAD+) [Sulfurisphaera tokodaii]; NADP+ (comparable activity with NADP+ and NAD+) [Sulfurisphaera tokodaii]
Activators (+): no influence on activity is observed on assaying of the enzyme with 5 mM substrate and 0.5 mM co-substrate with 1 mM ATP, ADP, AMP, glucose 6-phosphate, fructose 6-phosphate, galactose 1-phosphate, glucose 1-phosphate or coenzyme A in either the glycolytic or gluconeogenic reaction [Sulfurisphaera tokodaii]
Inhibitors (-): 3-phospho-D-glyceroyl phosphate [Sulfurisphaera tokodaii]; D-glyceraldehyde 3-phosphate [Sulfurisphaera tokodaii]; no influence on activity is observed on assaying of the enzyme with 5 mM substrate and 0.5 mM co-substrate with 1 mM ATP, ADP, AMP, glucose 6-phosphate, fructose 6-phosphate, galactose 1-phosphate, glucose 1-phosphate or coenzyme A in either the glycolytic or gluconeogenic reaction [Sulfurisphaera tokodaii]; NAD+ [Sulfurisphaera tokodaii]; NADH [Sulfurisphaera tokodaii]; NADP+ [Sulfurisphaera tokodaii]; NADPH [Sulfurisphaera tokodaii]
Ki: 0.035 mM for NADPH (pH 8.0, 60°C) [Sulfurisphaera tokodaii]; 0.081 mM for NADPH (pH 8.0, 60°C) [Sulfurisphaera tokodaii]; 0.75 mM for NADP+ (pH 8.0, 60°C) [Sulfurisphaera tokodaii]; 2.8 mM for D-glyceraldehyde 3-phosphate (pH 8.0, 60°C, cosubstrate: NAD+) [Sulfurisphaera tokodaii]; 10.7 mM for NAD+ (pH 8.0, 60°C) [Sulfurisphaera tokodaii]; 13.1 mM for D-glyceraldehyde 3-phosphate (pH 8.0, 60°C, cosubstrate: NADP+) [Sulfurisphaera tokodaii]; 49.1 mM for 3-phospho-D-glyceroyl phosphate (pH 8.0, 60°C) [Sulfurisphaera tokodaii]
KM: 0.18 mM for NADPH (pH 8.0, 60°C) [Sulfurisphaera tokodaii]; 0.21 mM for D-glyceraldehyde 3-phosphate (pH 8.0, 60°C, cosubstrate: NADP+) [Sulfurisphaera tokodaii]; 0.28 mM for NADP+ (pH 8.0, 60°C) [Sulfurisphaera tokodaii]; 0.77 mM for D-glyceraldehyde 3-phosphate (pH 8.0, 60°C, cosubstrate: NAD+) [Sulfurisphaera tokodaii]; 5.8 mM for 3-phospho-D-glyceroyl phosphate (pH 8.0, 60°C) [Sulfurisphaera tokodaii]; 16.8 mM for NAD+ (pH 8.0, 60°C) [Sulfurisphaera tokodaii]; 107 mM for phosphate (pH 8.0, 60°C) [Sulfurisphaera tokodaii]
pH optimum: 8 (assay at) [Sulfurisphaera tokodaii]
Temperature optimum: 60 °C (assay at) [Sulfurisphaera tokodaii]
Cloning: expression in Escherichia coli [Sulfurisphaera tokodaii]
Names used: GAPDH [Sulfurisphaera tokodaii]; STK_13560 (locus name) [Sulfurisphaera tokodaii]

Kim, S.; Lee, C.H.; Nam, S.W.; Kim, P. Alteration of reducing powers in an isogenic phosphoglucose isomerase (pgi)-disrupted Escherichia coli expressing NAD(P)-dependent malic enzymes and NADP-dependent glyceraldehyde 3-phosphate dehydrogenase (2011), Lett. Appl. Microbiol., 52, 433-440.
Organisms: Bacillus subtilis, Bacillus subtilis 168
Protein: gapB (O34425) [Bacillus subtilis, Bacillus subtilis 168]
Natural substrates and products: D-glyceraldehyde 3-phosphate + NADP+ + H2O -> 3-phospho-D-glycerate + NADPH + H+ [Bacillus subtilis, Bacillus subtilis 168]
Cofactors: NADP+ [Bacillus subtilis]
Cloning: expressed in phosphoglucose isomerase-disrupted Escherichia coli (KS002) cells [Bacillus subtilis]
Names used: GapB [Bacillus subtilis]; GAPDH [Bacillus subtilis]; NADP-dependent glyceraldehyde 3-phosphate dehydrogenase [Bacillus subtilis]

Malay, A.D.; Bessho, Y.; Ellis, M.J.; Antonyuk, S.V.; Strange, R.W.; Hasnain, S.S.; Shinkai, A.; Padmanabhan, B.; Yokoyama, S. Structure of glyceraldehyde-3-phosphate dehydrogenase from the archaeal hyperthermophile Methanocaldococcus jannaschii (2009), Acta Crystallogr. Sect. F, 65, 1227-1233.
Organisms: Methanocaldococcus jannaschii, Methanocaldococcus jannaschii DSM 2661
Protein: gap (Q58546) [Methanocaldococcus jannaschii, Methanocaldococcus jannaschii DSM 2661]
Crystal structure: crystal structure is determined to 1.81 A resolution. The crystal belongs to space group C222(1), with unit-cell parameters a = 83.4, b = 152.0, c = 118.6 A. Crystallization is performed using the microbatch-under-oil method at 18°C [Methanocaldococcus jannaschii]
Cloning: expression in Escherichia coli [Methanocaldococcus jannaschii]
Names used: GAPDH [Methanocaldococcus jannaschii]

Ayres, C.A.; Schormann, N.; Senkovich, O.; Fry, A.; Banerjee, S.; Ulett, G.C.; Chattopadhyay, D. Structure of Streptococcus agalactiae glyceraldehyde-3-phosphate dehydrogenase holoenzyme reveals a novel surface (2014), Acta Crystallogr. Sect. F, 70, 1333-1339 .
Organisms: Streptococcus agalactiae, Streptococcus agalactiae NEM316
Protein: gbs1811 (Q8E3E8) [Streptococcus agalactiae, Streptococcus agalactiae NEM316]
Reaction and mechanism: D-glyceraldehyde 3-phosphate + phosphate + NAD(P)+ = 3-phospho-D-glyceroyl phosphate + NAD(P)H + H+ (GAPDH catalyzes the oxidative phosphorylation of D-glyceraldehyde 3-phosphate (D-G3H) to give 1,3-diphosphoglyceric acid and uses NAD+ or NADP+ as a cofactor. In the first step of this two-step reaction the active-site cysteine residue of GAPDH attaches covalently to D-G3H and forms a thiohemiacetal intermediate, which transfers a hydride ion to NAD+, resulting in the formation of the thioacyl enzyme. In the second step the resulting thioester is phosphorylated through the nucleophilic attack of an inorganic phosphate ion on the carbonyl C atom of the thioacyl group, which leads to the formation of 1,3-diphosphoglycerate) [Streptococcus agalactiae]
Natural substrates and products: D-glyceraldehyde 3-phosphate + phosphate + NAD+ -> 3-phospho-D-glyceroyl phosphate + NADH + H+ [Streptococcus agalactiae, Streptococcus agalactiae NEM316]; D-glyceraldehyde 3-phosphate + phosphate + NADP+ -> 3-phospho-D-glyceroyl phosphate + NADPH + H+ [Streptococcus agalactiae, Streptococcus agalactiae NEM316]
Cofactors: GAPDH catalyzes the oxidative phosphorylation of D-glyceraldehyde 3-phosphate using NAD+ or NADP+ as a cofactor [Streptococcus agalactiae]; NAD+ (enzyme binding structure analysis) [Streptococcus agalactiae]; NADP+ [Streptococcus agalactiae]
Function: physiological function (the enzyme plays a key role in glycolysis. GAPDH localized on the surface of some bacteria is thought to be involved in macromolecular interactions and bacterial pathogenesis. GAPDH on the surface of group B streptococcus (GBS) enhances bacterial virulence and is a potential vaccine candidate) [Streptococcus agalactiae]
Localisation: cytosol [Streptococcus agalactiae]
Subunits: tetramer (crystal structure analysis) [Streptococcus agalactiae]
Crystal structure: purified His-tagged enzyme in complex with NAD+, microseeding method, mixing of 8.9 mg/ml protein in 25 mM HEPES, pH 7.35, 0.1 M NaCl, and 5 mM 2-mercaptoethanol, with crystallization solution containing 26-36% PEG 4000, 0.1 M MES, pH 6.5, the needle-like crystals are used for microseeding by mixing 0.002 ml of protein plus cofactor mixture, 500 nl water and 500 nl reservoir solution containing seed suspension in 28% PEG 4000, 0.1 M MES, pH 6.5, X-ray diffraction structure determination and analysis at 2.46 A resolution, molecular replacement and modelling [Streptococcus agalactiae]
Cloning: recombinant expression of N-terminal His6-tagged enzyme in Escherichia coli strain BL21(DE3)pLysS Rosetta [Streptococcus agalactiae]
Purification: recombinant N-terminal His6-tagged enzyme from Escherichia coli strain BL21(DE3)pLysS Rosetta by nickel affinity chromatography, ultrafiltration, and gel filtration [Streptococcus agalactiae]
Names used: GAPDH [Streptococcus agalactiae]; GBS GAPDH [Streptococcus agalactiae]; glyceraldehyde-3-phosphate dehydrogenase [Streptococcus agalactiae]

Jiang, L.; Zhang, Y.; Li, Z.; Liu, J. Metabolic engineering of Corynebacterium glutamicum for increasing the production of L-ornithine by increasing NADPH availability (2013), J. Ind. Microbiol. Biotechnol., 40, 1143-1151 .
Organisms: Clostridium acetobutylicum
Protein: gap (O52631)
Natural substrates and products: D-glyceraldehyde 3-phosphate + phosphate + NAD+ -> 3-phospho-D-glyceroyl phosphate + NADH + H+; D-glyceraldehyde 3-phosphate + phosphate + NADP+ -> 3-phospho-D-glyceroyl phosphate + NADPH + H+
Cofactors: NAD+; NADP+
Cloning: gene gapC, recombinant overexpression in Corynebacterium glutamicum strain ATCC 13032, coexpression with Bacillus subtilis gene rocG encoding NAD+-dependent glutamate dehydrogenase, leading to increased L-ornithine biosynthesis in the engineered strain, overview. Quantitative real-time PCR expression analysis. Effects of overexpression of genes encoding enzymes in the upstream pathway of glutamate biosynthesis on L-ornithine production in Corynebacterium glutamicum DELTAAP. Overexpression of Clostridium acetobutylicum gapC increases the production of CoQ10
Names used: GAPC; NADP-dependent glyceraldehyde-3-phosphate dehydrogenase

Bommareddy, R.R.; Chen, Z.; Rappert, S.; Zeng, A.P. A de novo NADPH generation pathway for improving lysine production of Corynebacterium glutamicum by rational design of the coenzyme specificity of glyceraldehyde 3-phosphate dehydrogenase (2014), Metab. Eng., 25, 30-37 .
Organisms: Corynebacterium glutamicum, Corynebacterium glutamicum ATCC13032, Corynebacterium glutamicum ATCC 13032
Protein: gap (Q01651) (containing the point mutation Q298G in the lysC gene and mutation N917G in the ppc gene) [Corynebacterium glutamicum, Corynebacterium glutamicum ATCC13032]
Natural substrates and products: D-glyceraldehyde 3-phosphate + phosphate + NAD+ -> 3-phospho-D-glyceroyl phosphate + NADH + H+ [Corynebacterium glutamicum, Corynebacterium glutamicum ATCC 13032, Corynebacterium glutamicum ATCC13032]; D-glyceraldehyde 3-phosphate + phosphate + NADP+ -> 3-phospho-D-glyceroyl phosphate + NADPH + H+ [Corynebacterium glutamicum, Corynebacterium glutamicum ATCC 13032, Corynebacterium glutamicum ATCC13032]
Cofactors: NAD+ [Corynebacterium glutamicum]; NADP+ [Corynebacterium glutamicum]
KM: 0.058 mM for NAD+ (pH 8.0, 25°C, recombinant mutant D35G/L36T/P192S) [Corynebacterium glutamicum]; 0.07 mM for NADP+ (pH 8.0, 25°C, recombinant mutant D35G/L36T/T37K/P192S) [Corynebacterium glutamicum]; 0.1 mM for NADP+ (pH 8.0, 25°C, recombinant mutant D35G/L36T/P192S) [Corynebacterium glutamicum]; 0.1 mM for NADP+ (pH 8.0, 25°C, recombinant mutant D35G/L36T/T37K) [Corynebacterium glutamicum]; 0.1 mM for NAD+ (pH 8.0, 25°C, recombinant mutant D35G/L36T/T37K/P192S) [Corynebacterium glutamicum]; 0.14 mM for NAD+ (pH 8.0, 25°C, recombinant mutant L36T) [Corynebacterium glutamicum]; 0.47 mM for NAD+ (pH 8.0, 25°C, recombinant mutant D35G/L36T/T37K) [Corynebacterium glutamicum]; 0.54 mM for NAD+ (pH 8.0, 25°C, recombinant mutant D35G) [Corynebacterium glutamicum]; 0.83 mM for NADP+ (pH 8.0, 25°C, recombinant mutant D35G) [Corynebacterium glutamicum]; 1.46 mM for NADP+ (pH 8.0, 25°C, recombinant mutant L36T) [Corynebacterium glutamicum]
kcat: 1.45 s-1 for NAD+ (pH 8.0, 25°C, recombinant mutant L36T) [Corynebacterium glutamicum]; 1.58 s-1 for NADP+ (pH 8.0, 25°C, recombinant mutant L36T) [Corynebacterium glutamicum]; 2.73 s-1 for NAD+ (pH 8.0, 25°C, recombinant mutant D35G/L36T/T37K/P192S) [Corynebacterium glutamicum]; 2.87 s-1 for NAD+ (pH 8.0, 25°C, recombinant mutant D35G/L36T/P192S) [Corynebacterium glutamicum]; 2.97 s-1 for NADP+ (pH 8.0, 25°C, recombinant mutant D35G) [Corynebacterium glutamicum]; 4.2 s-1 for NAD+ (pH 8.0, 25°C, recombinant mutant D35G/L36T/T37K) [Corynebacterium glutamicum]; 6.37 s-1 for NAD+ (pH 8.0, 25°C, recombinant mutant D35G) [Corynebacterium glutamicum]; 6.48 s-1 for NADP+ (pH 8.0, 25°C, recombinant mutant D35G/L36T/P192S) [Corynebacterium glutamicum]; 7.13 s-1 for NADP+ (pH 8.0, 25°C, recombinant mutant D35G/L36T/T37K/P192S) [Corynebacterium glutamicum]; 8 s-1 for NADP+ (pH 8.0, 25°C, recombinant mutant D35G/L36T/T37K) [Corynebacterium glutamicum]
kcat/KM: 1.08 mM-1 s-1 for NADP+ (pH 8.0, 25°C, recombinant mutant L36T) [Corynebacterium glutamicum]; 3.58 mM-1 s-1 for NADP+ (pH 8.0, 25°C, recombinant mutant D35G) [Corynebacterium glutamicum]; 8.94 mM-1 s-1 for NAD+ (pH 8.0, 25°C, recombinant mutant D35G/L36T/T37K) [Corynebacterium glutamicum]; 10.36 mM-1 s-1 for NAD+ (pH 8.0, 25°C, recombinant mutant L36T) [Corynebacterium glutamicum]; 11.8 mM-1 s-1 for NAD+ (pH 8.0, 25°C, recombinant mutant D35G) [Corynebacterium glutamicum]; 27.3 mM-1 s-1 for NAD+ (pH 8.0, 25°C, recombinant mutant D35G/L36T/T37K/P192S) [Corynebacterium glutamicum]; 49.48 mM-1 s-1 for NAD+ (pH 8.0, 25°C, recombinant mutant D35G/L36T/P192S) [Corynebacterium glutamicum]; 64.8 mM-1 s-1 for NADP+ (pH 8.0, 25°C, recombinant mutant D35G/L36T/P192S) [Corynebacterium glutamicum]; 80 mM-1 s-1 for NADP+ (pH 8.0, 25°C, recombinant mutant D35G/L36T/T37K) [Corynebacterium glutamicum]; 101.86 mM-1 s-1 for NADP+ (pH 8.0, 25°C, recombinant mutant D35G/L36T/T37K/P192S) [Corynebacterium glutamicum]
Function: physiological function (glyceraldehyde 3-phosphate dehydrogenase (GAPDH) is an enzyme that catalyzes an inevitable step in the central metabolism of most industrially important sugars such as glucose, fructose and sucrose. During the glycolysis of 1 mol glucose and 2 mol of NAD(P)H are generated at this enzymatic reaction with the oxidation of glyceraldehyde 3-phosphate to 1,3-bisphosphoglycerate) [Corynebacterium glutamicum]
Variants: D35G (site-directed mutagenesis, the mutant enzyme accepts both NAD+ and NADP+ , the catalytic efficiency with NADP+ is 3fold lower than with NAD+) [Corynebacterium glutamicum]; D35G/L36R/P192S (site-directed mutagenesis, the mutant enzyme accepts both NAD+ and NADP+ with similar catalytic efficiency) [Corynebacterium glutamicum]; D35G/L36T/T37K (site-directed mutagenesis, introducing a third mutation T37K into the mutant D35G/L36T completely reverses the coenzyme specificity of the enzyme) [Corynebacterium glutamicum]; D35G/L36T/T37K/P192S (site-directed mutagenesis, the mutant shows high catalytic efficiency with NADP+ while the catalytic efficiency with NAD+ also increases. The replacement of Pro192 to Ser benefits the binding affinity of both NAD+ and NADP+) [Corynebacterium glutamicum]; L36T (site-directed mutagenesis, the mutant enzyme accepts both NAD+ and NADP+ , the catalytic efficiency with NADP+ is lower than with NAD+) [Corynebacterium glutamicum]; the coenzyme specificity of GAPDH, EC 1.2.1.12, of Corynebacterium glutamicum is systematically manipulated by rational protein design and the effect of the manipulation for cellular metabolism and lysine production is evaluated. By a combinatorial modification of four key residues within the coenzyme binding sites, different GAPDH mutants with varied coenzyme specificity are constructed. While increasing the catalytic efficiency of GAPDH towards NADP+ enhances lysine production in all of the tested mutants, the most significant improvement of lysine production (about 60%) is achieved with the mutant showing similar preference towards both NAD+ and NADP+, EC 1.2.1.59 [Corynebacterium glutamicum]
pH optimum: 8 (assay at) [Corynebacterium glutamicum]
Temperature optimum: 25 °C (assay at) [Corynebacterium glutamicum]
Cloning: gene gapA, recombinant overexpression of mutant enzymes in Escherichia coli strain BL21(DE3) [Corynebacterium glutamicum]
Application: synthesis (engineering the coenzyme specificity of (GAPDH) as a promising NADPH source is of interest for the metabolic engineering of NADPH-dependent bioproduction systems, e.g. for lysine production) [Corynebacterium glutamicum]
Names used: GAPDH [Corynebacterium glutamicum]; glyceraldehyde 3-phosphate dehydrogenase [Corynebacterium glutamicum]

Schäfer, T.; Schönheit, P. Gluconeogenesis from pyruvate in the hyperthermophilic archaeon Pyrococcus furiosus involvement of reactions of the Embden-Meyerhof pathway (1993), Arch. Microbiol., 159, 354-363 .
Organisms: Pyrococcus furiosus
Protein: gap (P61879)
Substrates and products: D-glyceraldehyde 3-phosphate + phosphate + NAD+ -> 3-phospho-D-glyceroyl phosphate + NADH + H+; D-glyceraldehyde 3-phosphate + phosphate + NADP+ -> 3-phospho-D-glyceroyl phosphate + NADPH + H+ (NADP+ is the preferred cofactor)
Cofactors: NAD+; NADP+ (NADP+ is the preferred cofactor)
KM: 0.025 mM for NADPH (50°C, pH not specified in the publication); 0.05 mM for NADP+ (50°C, pH not specified in the publication); 1.4 mM for NADH (50°C, pH not specified in the publication); 1.6 mM for NAD+ (50°C, pH not specified in the publication)
Specific activity: 0.009 µmol/min/mg (50°C, pH not specified in the publication, cofactor: NAD+, in presence of arsenate); 0.019 µmol/min/mg (50°C, pH not specified in the publication, cofactor: NADP+, in presence of arsenate); 0.035 µmol/min/mg (50°C, pH not specified in the publication, reduction of 1,3-phosphoglycerate with NADPH); 0.06 µmol/min/mg (50°C, pH not specified in the publication, reduction of 1,3-phosphoglycerate with NADPH)
Expression: up-regulated (induced 10fold under growth conditions which require gluconeogenesis)
Temperature optimum: 50 °C (assay at)
Names used: glyceraldehyde-3-phosphate dehydrogenase

Tian, L.; Perot, S.; Stevenson, D.; Jacobson, T.; Lanahan, A.; Amador-Noguez, D.; Olson, D.; Lynd, L. Metabolome analysis reveals a role for glyceraldehyde 3-phosphate dehydrogenase in the inhibition of C. thermocellum by ethanol (2017), Biotechnol. Biofuels, 10, 276 .
Organisms: Thermoanaerobacterium saccharolyticum, Thermoanaerobacterium saccharolyticum DSM 8691, Thermoanaerobacterium saccharolyticum JW/SL-YS485
Protein: Tsac_2486 (I3VY89) [Thermoanaerobacterium saccharolyticum, Thermoanaerobacterium saccharolyticum DSM 8691, Thermoanaerobacterium saccharolyticum JW/SL-YS485]
Natural substrates and products: D-glyceraldehyde 3-phosphate + phosphate + NAD(P)+ -> 3-phospho-D-glyceroyl phosphate + NAD(P)H + H+ [Thermoanaerobacterium saccharolyticum, Thermoanaerobacterium saccharolyticum DSM 8691, Thermoanaerobacterium saccharolyticum JW/SL-YS485]
Cofactors: NAD+ [Thermoanaerobacterium saccharolyticum]; NADP+ [Thermoanaerobacterium saccharolyticum]
Inhibitors (-): a dramatic accumulation of NADH and NADPH is observed when ethanol is added to the culture. The Gapdh from Thermoanaerobacterium saccharolyticum is less sensitive to the NADH/NAD+ ratio [Thermoanaerobacterium saccharolyticum]
Function: comparison of Gapdh protein from Clostridium thermocellum and Thermoanaerobacterium saccharolyticum, homology modeling, overview. The Gapdh from Thermoanaerobacterium saccharolyticum is less sensitive to ethanol and the NAD+/NADH ratio. Recombinant Gapdh from Thermoanaerobacterium saccharolyticum expressed in Clostridium thermocellum cells can improve the growth rate and ethanol resistance [Thermoanaerobacterium saccharolyticum]
pH optimum: 7 (assay at) [Thermoanaerobacterium saccharolyticum]
Temperature optimum: 55 °C (assay at) [Thermoanaerobacterium saccharolyticum]
Cloning: gene gapdh, recombinant expression of the Thermoanaerobacterium saccharolyticum Gapdh in Clostridium thermocellum [Thermoanaerobacterium saccharolyticum]
Names used: glyceraldehyde 3-phosphate dehydrogenase [Thermoanaerobacterium saccharolyticum]; Tsac_2486 [Thermoanaerobacterium saccharolyticum]